Fbxl20 (MGI:MGI:1919444)
GO-CAM causal activity model. Organism: Mus musculus.

Annotated activities:
- Fbxl20 acts causally upstream of or within behavioral fear response [mutant phenotype: PMID 21390313]